Automatic matches of the figure's words to Homo sapiens gene names (unchecked): IL2RA, IL2RB, IL2RG, IL2, POLE4, POLD4, H3P5, NFATC1, NFATC2, NFATC3, NFATC4, NFAT5, B2M

Caption: Mechanisms of p12I in the endoplasmic reticulum (ER) of infected cells: (A) p12I binds to the immature forms of interleukin-2 receptor (IL-2R) β and γc subunits preventing their traffic to the plasma membrane and the assembly of IL-2/IL-2R complex, and hence, inhibits signal transducer and activator of transcription 5 (STAT5) activation. However, upon binding to p12I, the β and γc subunits co-localize and provide new way for STAT5 phosphorylation and activation. Thus, p12I re-routes the STAT5 signaling pathway. (B) Through binding to the free human MHC-I heavy chain (MHC-I-Hc), p12I obliterates the assembly of functional MHC-I-Hc–β2m complex in the plasma membrane resulting in suppression of immune response. (C) p12I has a mechanism to increase the concertation of Ca2+ in the cytoplasm while depleting Ca2+ from the ER, which affects the Ca2+signaling in the cell. To do so, p12I interacts with host proteins (calreticulin and calnexin), which modulate Ca2+ storage. As a result, dephosphorylated nuclear factor of T cells (NFAT) migrates to the nucleus and induces IL-2 expression and T-cell activation. Other possible role is that p12I interacts with calcineurin, thus inhibiting NFAT.
Paper: Non-Structural Proteins from Human T-cell Leukemia Virus Type 1 in Cellular Membranes—Mechanisms for Viral Survivability and Proliferation. Elka R. Georgieva. Int J Mol Sci. 2018 Nov;19(11):3508. PMC6274929, F2
Pathway figure: Non-Structural Proteins from Human T-cell Leukemia Virus Type 1 in Cellular Membranes—Mechanisms for Viral Survivability and Proliferation
